Organism: Ralstonia
Source: RegPrecise 3
Regulator type: Transcription factor
Regulation mode: activator
Genomes: Cupriavidus taiwanensis (2 genes); Ralstonia eutropha JMP134 (2 genes); Ralstonia metallidurans CH34 (14 genes); Ralstonia solanacearum GMI1000 (1 genes); Ralstonia eutropha H16 (2 genes); Ralstonia pickettii 12J (10 genes)
Most common sites: ACTCTATAGTAACTAGAGGGT, ACCCTCTAGTTACTATAGAGT, ACCCTGTAGTCACTACAGACT, ACTCTATAGCTACTATAGAGT, ACTCTATAGTAGCTATAGAGT, ACCCTGTAGTCGTTACAGGGT

Regulated gene orthologs, most conserved first:
- cadA (Lead, cadmium, zinc and mercury transporting ATPase (EC 3.6.3.3)): 6 of 6 genomes (RALTA_B1454, Reut_B3972, Rmet_4594, RS05448, H16_B1644, Rpic_4809)
- cadR (Cadmium resistance transcriptional regulator, MerR family): 4 of 6 genomes (RALTA_A3062, Reut_A3299, Rmet_3456, H16_A3607)
- pbrA (Lead, cadmium, zinc and mercury transporting ATPase (EC 3.6.3.3)): 2 of 6 genomes (Rmet_2303, Rpic_1643)
- lspA (Lipoprotein signal peptidase (EC 3.4.23.36)): 2 of 6 genomes (Rmet_2304, Rpic_1644)
- pbrR (Lead resistance transcriptional regulator, MerR family): 2 of 6 genomes (pMOL30_092, Rpic_1642)
- pbrT (Pb(II) uptake protein, ILT family): 2 of 6 genomes (pMOL30_093, Rpic_1641)
- Rpic_1752 (hypothetical protein): 2 of 6 genomes (Rmet_5969, Rpic_1752)
- pbrD (Pb(II) binding protein): 1 of 6 genomes (Rmet_5949)

Regulog: CadR-PbrR - Ralstonia
Biological process: Lead resistance; Cadmium resistance
Effector: Lead ion, (Pb2+); Cadmium, ion (Cd2+)
Regulator family: MerR
